Kinetic measurements of one enzymatic reaction
Lupinus luteus: acid phosphatase (EC 3.1.3.2). Source: Purification and characterization of acid phosphatase from yellow lupin (Lupinus luteus) seeds (PMID 9300805).
  - forward direction; tissue seed; rate law Michaelis-Menten; recombinant; pH 5.4, 30 °C; Km(1-Phospho-D-glycerate) 0.00084 ± 0.00013 M, Vmax/Km(1-Phospho-D-glycerate) 26.22 katal M^-1 g^-1, Vmax 0.02202 ± 0.00065 katal g^-1

Reaction: H2O + 1-Phospho-D-glycerate <-> Phosphate + D-Glycerate (SABIO-RK)
MetaNetX Reaction: MNXR129969